SynGO synapse annotation of GRIK5
GO-CAM causal activity model. Organism: Homo sapiens.
Rationale: GluK5 (GRIK5) receptor. rule: NAS_MFCC-BP rationale: Protein has ligand-gated ion channel receptor activity and is localized in the presynaptic membrane (shown with high-resolution technique). The inference to term ligand-gated ion channel activity involved in regulation of presynaptic membrane potential (GO:0099507) is trivial and non-controversial. Pinf_CC: [Q61626] SyNGO ID 1116 (PMID:16360275, EM) [H9EM65] SyNGO ID 1121 (PMID:12954862, EM). Experimental description: M&M: HEK293 cells were transiently cotrans- fected with GluR6a(Q) and EGFP cDNAs in the ratio 1:1 or GluR6a(Q), KA2, and EGFP cDNAs in the ratio 1:3:1 (unless stated otherwise). 29/6/2018 Pim - I have selected 'human' as the species of the expressed protein. Since using a weaker NAS mechanism for annotation correct species assignment is not so important.

Annotated activities:
1. ligand-gated monoatomic ion channel activity involved in regulation of presynaptic membrane potential, enabled by GRIK5 [PMID 18562611]

Gene products: GRIK5